An enzyme

Reaction
* UDP-alpha-D-glucose = UDP-alpha-D-galactose

Reactions in KEGG
* UDP-N-acetyl-alpha-D-glucosamine <=> UDP-N-acetyl-D-galactosamine (R00418)
* dTDP-glucose <=> dTDP-galactose (R02984)
* UDP-glucose <=> UDP-alpha-D-galactose (R00291)

Substrates
* UDP-alpha-D-glucose

Products
* UDP-alpha-D-galactose

Pathways
* Galactose metabolism (map00052)
* Amino sugar and nucleotide sugar metabolism (map00520)
* Metabolic pathways (map01100)

The enzyme described above: UDP-glucose 4-epimerase
EC 5.1.3.2
Class: Isomerases > Racemases and epimerases > Acting on carbohydrates and derivatives
Systematic name: UDP-alpha-D-glucose 4-epimerase
Also called: UDP-galactose 4-epimerase; uridine diphosphoglucose epimerase; galactowaldenase; UDPG-4-epimerase; uridine diphosphate galactose 4-epimerase; uridine diphospho-galactose-4-epimerase; UDP-glucose epimerase; 4-epimerase; uridine diphosphoglucose 4-epimerase; uridine diphosphate glucose 4-epimerase; UDP-D-galactose 4-epimerase

Comment
* Requires NAD+. Also acts on UDP-2-deoxyglucose.

Orthologs
* UDP-glucose 4-epimerase / aldose 1-epimerase (GAL10, K15917)
* UDP-glucose 4-epimerase (galE, GALE, K01784): human GALE; budding yeast GAL10; Arabidopsis UGE1, UGE3, RHD1, UGE5, UGE2; E. coli galE
* UDP-glucose 4-epimerase (capD, K17716)

History
* EC 5.1.3.2 created 1961

References
* LELOIR LF. Enzymic isomerization and related processes. Adv Enzymol Relat Subj Biochem 14:193-218 (1953) PMID:13057717
* Maxwell ES and de Robichon-Szulmajster H. Purification of uridine diphosphate galactose-4-epimerase from yeast and the identification of protein-bound diphosphopyridine nucleotide. J Biol Chem 235:308-312 (1960)
* WILSON DB and HOGNESS DS. THE ENZYMES OF THE GALACTOSE OPERON IN ESCHERICHIA COLI. I. PURIFICATION AND CHARACTERIZATION OF URIDINE DIPHOSPHOGALACTOSE 4-EPIMERASE. J Biol Chem 239:2469-81 (1964) PMID:14235524
